Pathway figure: Currently postulated biosynthetic pathway of the stephacidins and notoamides in Aspergillus sp
Paper: Fungal Origins of the Bicyclo[2.2.2]diazaoctane Ring System of Prenylated Indole Alkaloids. Jennifer M. Finefield, et al. J Nat Prod. ;75(4):812-833. PMC3485739, S15

Caption: Currently postulated biosynthetic pathway of the stephacidins and notoamides in Aspergillus sp. MF297-2 and A. versicolor.
